Regulon: ArgR regulon
Species: Thermotoga naphthophila RKU-10
Database: RegPrecise 3
Biological process: Arginine biosynthesis
Effector: Arginine
Regulator family: ArgR
Regulator locus tag: Tnap_0166
Regulog: ArgR - Thermotogales
Regulator type: Transcription factor
Regulation mode: repressor
Size: 7 genes in 2 operons
Method: comparative genomics reconstruction; positions are relative to the first gene's start codon

Regulated operons:
Operon argG-argH-argC-argJ-argB-argD
  Site: ATAATTATGCTATCAAGAA at -37 (score 6.7)
  argG (Tnap_1035): Argininosuccinate synthase (EC 6.3.4.5)
  argH (Tnap_1034): Argininosuccinate lyase (EC 4.3.2.1)
  argC (Tnap_1033): N-acetyl-gamma-glutamyl-phosphate reductase (EC 1.2.1.38)
  argJ (Tnap_1032): Glutamate N-acetyltransferase (EC 2.3.1.35) / N-acetylglutamate synthase (EC 2.3.1.1)
  argB (Tnap_1031): Acetylglutamate kinase (EC 2.7.2.8)
  argD (Tnap_1030): Acetylornithine aminotransferase (EC 2.6.1.11)
Operon argR
  Site: ATATTTATGCTATATATAT at -60 (score 6.7)
  argR (Tnap_0166): Arginine biosynthesis transcription regulator ArgR, ArgR family
